Organism: Homo sapiens
Source: UniProt tissue, tissue

Members (5):
CCL22, CHI3L1, LGALS3, RNF19B, S100A12

Category: Activated macrophages